Reaction: UDP-L-rhamnose:quercetin 3-O-rhamnosyltransferase
KEGG reaction R09803

Equation:
Quercetin + UDP-L-rhamnose <=> Quercitrin + UDP

Compounds:
  UDP (C00015, C9H14N2O12P2)
  Quercetin (C00389, C15H10O7)
  Quercitrin (C01750, C21H20O11)
  UDP-L-rhamnose (C02199, C15H24N2O16P2)

Substrate-product pairs:
  UDP / UDP-L-rhamnose (RC00005)
  Quercetin / Quercitrin (RC00171)

Pathways:
  Flavone and flavonol biosynthesis (map00944)

Enzymes:
  (EC 2.4.1.-)

Orthologs:
  flavonol-3-O-rhamnosyltransferase (UGT78D1, K15787): Arabidopsis UGT78D1

Comment:
  flavonol-3-O-rhamnosyltransferase

Cross-references:
  RHEA: 61163
